NFE2L1-DT (Homo sapiens): relations recorded in Comparative Toxicogenomics Database

NFE2L1-DT is affected by gold molecular entity [PMID 34973136].